Possible Homo sapiens genes, matched automatically to the figure's text: DLL4, HES1, HEY1, IDS

Caption: Regulation of sprouting angiogenesis. A gradient of VEGF leads to migration of tip cells and upregulates Dll4, which then activates Notch in the adjacent stalk cells. Expression of Notch target genes maintains phenotype of the stalk cells. TGF-β/BMP signaling cooperates with Notch signaling and regulates sprouting angiogenesis. Abbreviations: Dll4, Delta Like Canonical Notch Ligand 4; Jagged1, a Notch ligand encoded by JAG1; NICD, Notch intracellular domain; TGF-β/BMP, transforming growth factor-beta/bone morphogenetic protein; Smad1/5/8, transcription factors downstream of TGF-β/BMP; Hey1/2, hairy and enhancer of split-related with YRPW motif protein 1 and 2, Notch target proteins; Hes1, hairy and enhancer of split-1, a Notch target protein; Ids, inhibitor of DNA binding proteins; VEGF, vascular endothelial growth factor; VEGFR2/3, VEGF receptor 2 and 3.
Paper: Dual Roles of the AMP-Activated Protein Kinase Pathway in Angiogenesis. Yuanjun Li, et al. Cells. 2019 Jul;8(7):752. PMC6678403, F1
Pathway figure: Regulation of sprouting angiogenesis
